MNXR99798: reaction in the MetaNetX namespace

Reaction: 4 UDP (MNXM1102128) + L4fn4m2masn (MNXM162679) = 4 UDP-alpha-D-galactose (MNXM1104754) + Fn4m2masn (MNXM163389)
Not balanced or not checked.

The same reaction in each source database:
- BiGG G14N6g: 4 H+ + 4 UDP C9H11N2O12P2 + L4fn4m2masn[g] = 4 UDPgalactose + Fn4m2masn[g]
